Organism: Homo sapiens
Source: HGNC, mainclass

Members (19):
- MECOM, PRDM1, PRDM10, PRDM11, PRDM12, PRDM13, PRDM14, PRDM15, PRDM16, PRDM2, PRDM4, PRDM5, PRDM6, PRDM7, PRDM8, PRDM9, ZFPM1, ZFPM2, ZNF408

Category: PR/SET domain family